An enzyme

## Reactions in KEGG
- 4 (R)-Torosachrysone + Oxygen <=> 2 Phlegmacin + 2 H2O (R13612)

The enzyme described above: torosachrysone 7,10'-coupling laccase
EC 1.10.3.18
Also called: phlC (gene name)
